Organism: Vibrio vulnificus (strain CMCP6)

Sub-pathway: UMP from uridine
Step 1 of 1: Uridine kinase, gene udk (VV1_3025), UniProt Q8D8F4, EC 2.7.1.48
  uridine + ATP = UMP + ADP + H(+) [RHEA:16825]
  cytidine + ATP = CMP + ADP + H(+) [RHEA:24674]
  Location: Cytoplasm
  Evidence for the pathway: by sequence model

Pathway: UMP biosynthesis via salvage pathway (pyrimidine metabolism) in Vibrio vulnificus (strain CMCP6).
